Ube2n: innate immunity interactions
Curated in InnateDB. Organism: Mus musculus.

Eed physically associates with Ube2n (physical association). coimmunoprecipitation, stem cell, embryo, PMID 24457600